EC 3.4.21.53: Endopeptidase La (BRENDA) (part 9 of 15)
Reaction: hydrolysis of proteins in presence of ATP

Function (continued):
- physiological function (the enzyme can complement a LonB mutant in Haloferax volcanii suggesting functional conservation of LonB); Natrialba magadii [Gimenez 2015]
- physiological function (the enzyme can function as a protease or a chaperone and reveal that some of its ATP-dependent biological activities do not require translocation. Enzyme-mediated relief of proteotoxic stress and protein aggregation in vivo can also occur without degradation but is not dependent on robust ATP hydrolysis. Degron binding regulates the activities of the AAA+ Lon protease in addition to targeting proteins for degradation, degron binding regulates Lon ATPase and protease activity in addition to serving a recognition function. Inactivation of cell-division inhibitor SulA in vivo requires binding to the N domain and robust ATP hydrolysis but does not require degradation or translocation into the proteolytic chamber); Escherichia coli [Wohlever 2014]
- physiological function (the enzyme controls membrane lipids composition and is essential for viability in the extremophilic haloarchaeon Haloferax volcanii); Haloferax volcanii [Cerletti 2014]
- physiological function (the enzyme expression in reguated by HtrA2 serine protease, Lon1 protease is overexpressed in HtrA2-deficient cells, phenotype, overview. HtrA2 regulates mitochondrial proteins through its serine protease activity); Homo sapiens, Mus musculus [Goo 2014]
- physiological function (the enzyme plays a key role in metabolic reprogramming by remodeling OXPHOS complexes and protecting against senescence. The protease is a central regulator of mitochondrial activity in oncogenesis. LONP1 is necessary for proliferation and metastasis of melanoma cells); Homo sapiens [Quiros 2014]
- physiological function (the enzyme plays a key role in metabolic reprogramming by remodeling OXPHOS complexes and protecting against senescence. The protease is a central regulator of mitochondrial activity in oncogenesis. Role of LONP1 in the regulation of mitochondrial function in cancer, overview); Mus musculus [Quiros 2014]
- physiological function (the main function of the enzyme is the control of protein quality and the maintenance of proteostasis by degradation of misfolded and damaged proteins, which occur in response to numerous stress conditions. It also participates in the regulation of levels of transcription factors that control pathogenesis, development and stress response); Homo sapiens [Kereiche 2014]
- physiological function (the mitochondrial Lon protease has been identified as an integral nucleoid core factor in human mitochondria, it is involved in selective protein turnover (including ribosomal proteins)12 and the ATP-dependent degradation of misfolded or damaged mitochondrial proteins. It also has a chaperone-like function in the assembly of certain mitochondrial complexes, which persists even if its proteolytic activity is impaired. Role of Lon-mediated proteolysis in the dynamics of mitochondrial nucleic acid-protein complexes. The mitochondrial Lon protease could be involved in the regulation of such fundamental processes as nucleoid packaging, mtDNA replication, mtDNA maintenance and recombination, and the assembly of mitochondrial ribosomes); Homo sapiens, Saccharomyces cerevisiae [Kunova 2017]
- physiological function (the protein quality control network (pQC) plays critical roles in maintaining protein and cellular homeostasis, especially during stress. Protease Lon is one of the central proteases responsible for protein quality control (pQC). It is the principal enzyme that degrades most unfolded or damaged proteins. Degradation by Lon also controls cellular levels of several key regulatory proteins. Analysis of biological roles of the Lon dodecamer. The enzyme dodecamer successfully completes many of the Lon protease's important regulatory functions while modifying substrate choice, perhaps to better manage protein quality control under conditions such as UV, heat, and oxidative stress); Escherichia coli [Brown 2018]
- physiological function (together with its proteolytic and chaperone activities, Lon ability to bind DNA is conserved from bacteria to mammalian mitochondria. Lon ability to bind to DNA needs conformational changes in Lon itself, and such changes are inhibited by ATP, and are stimulated by a protein substrate); Thermococcus onnurineus [Pinti 2016]
- physiological function (together with its proteolytic and chaperone activities, Lon ability to bind mtDNA is conserved from bacteria to mammalian mitochondria. Escherichia coli Lon binds both single stranded DNA (ssDNA) and RNA (ssRNA), and double stranded DNA (dsDNA) in a non-specific manner, and this interaction enhances Lon ATPase and proteolytic activities. Lon ability to bind to DNA needs conformational changes in Lon itself, and such changes are inhibited by ATP, and are stimulated by a protein substrate); Escherichia coli [Pinti 2016]
- physiological function (transposon inactivation of ycgE, encoding a putative transcriptional regulator, leads to decreased multidrug susceptibility in an Escherichia coli lon mutant. The multidrug susceptibility phenotype e.g., to tetracycline and beta-lactam antibiotics, requires the inactivation of both lon and ycgE. In this mutant, a decreased amount of OmpF porin contributes to the lowered drug susceptibility, with a greater effect at 26°C than at 37°C); Escherichia coli [Duval 2009]
- physiological function Lon protease is one of the main participants of the proteome quality control (PQC) system supporting normal cell homeostasis. The PQC system involves molecular chaperones participating in the remodeling and disaggregation of cellular proteins and ATP-dependent peptide hydrolases, which control the level of regulatory proteins through selective proteolysis and eliminate potentially hazardous, anomalous, defective, and redundant proteins from cells through their exhaustive degradation. All proteases of the PQC system are bifunctional enzymes whose proteolytic activity is coupled with the simultaneous ATP hydrolysis and is characterized by a processive mechanism of the hydrolysis of protein targets (without the release of high-molecular-weight intermediates); Escherichia coli [Kudzhaev 2018]
- physiological function the Lon AAA+ protease (LonA) is an evolutionarily conserved protease that couples the ATPase cycle into motion to drive substrate translocation and degradation; Meiothermus taiwanensis [Lin 2016]
- the CC region is involved in the recognition of the nucleotide nature by the enzyme and the interaction of the enzyme with the protein substrate, effect of the coiled-coil (CC) region of the alpha-helical inserted domain of Escherichia coli Lon protease (Ec-Lon) on the functional activity of the enzyme, overview. The CC region is necessary for the formation and functioning of the ATPase and peptidase active centers, the occurrence of allosteric interactions between them, and for the implementation of proteolysis by a unique processive mechanism Escherichia coli; Escherichia coli [Kudzhaev 2018]
- the translational and rotational movements in the AAA+ module induced by the nucleotide have a profound impact on the Arg finger Arg484 location and P-loop conformation in ATPase sites. In the nucleotide-free state, the P loop is in an open conformation. In contrast, in the ADP-bound state, the P loop is well formed to accommodate the bound nucleotide; Meiothermus taiwanensis [Lin 2016]

Expression:
- down-regulated (gene lon expression is under the control of CsrA, possibly at both the transcriptional and post-transcriptional levels. Transcription of lon is suppressed by CsrA); Erwinia amylovora [Lee 2018]
- down-regulated (relative expression of Lon transcripts decreases by 2-fold after UV irradiation); Haloferax volcanii [Cerletti 2014]
- down-regulated (the cellular content of Lon mRNA varies in direct correlation with medium osmolarity, being the lowest under hyposalinity and the highest in 3.8 M NaCl (2-fold relative to 2.5 M respectively)); Haloferax volcanii [Cerletti 2014]
- up-regulated (Lon is upregulated after serum starvation); Homo sapiens [Pinti 2016]
- up-regulated (in muscle creatine kinase mouse heart model for Friedreich ataxia, a rare hereditary neurodegenerative disease characterized by progressive ataxia and cardiomyopathy, there is a clear progressive increase in protein levels of mitochondrial ATP-dependent proteases, Lon and ClpP, in the hearts of muscle creatine kinase mutants. Lon and ClpP upregulation, which is triggered at a mid-stage of the disease through separate pathways, is accompanied by an increase in proteolytic activity.); Mus musculus [Guillon 2009]
- up-regulated (modest induction of mRNA after H2O2 treatment, with the highest inductions of 2.3fold at 4 h and 1.7fold at 7 h observed when the cells are treated with 0.100 mM H2O2 and 1.9fold at 4 h and 1.6fold at 7 h after 0.200 mM H2O2 treatment. Cells exposed to a 45°C heat shock exhibit an 80% induction of Lon protein after 1 h of shock, and 31% induction after 3 h recovery, gradually returning to basal levels at 6 and 24 h. Lon up-regulation by heat-shock is accompanied by a coinduction of mtHSP-70, which exhibits a 70% increase after 1 h of heat shock and declines to basal levels thereafter. Serum starvation stress for 1 h does not increase Lon levels. After recovery for 3 h in serum-supplemented medium, Lon protein levels exhibit a 4-fold increase. Lon protein levels after 6 and 24 h of serum starvation stress recovery remains relatively high, with protein inductions of about 3.8- and 3.1fold, respectively); Homo sapiens [Ngo 2009]
- up-regulated (the cellular content of Lon mRNA varies in direct correlation with medium osmolarity, being the lowest under hyposalinity and the highest in 3.8 M NaCl (2-fold relative to 2.5 M respectively)); Haloferax volcanii [Cerletti 2014]

Localisation:
- normally localized in nucleoids. Also present in polyphosphate granules of a phoU mutant, wich accumulates polyphosphate several 100fold higher than the wild-type; Escherichia coli [Kuroda 2006]
- cell membrane (has two transmembrane domains); Natrialba magadii, Haloferax volcanii [Gimenez 2015]
- cell membrane (transmembrane enzyme); Thermococcus onnurineus [Pinti 2016]
- chloroplast (lon4); Arabidopsis thaliana [Ostersetzer 2007]
- cytoplasm; Escherichia coli [Pinti 2016]
- cytosol; Escherichia coli, Methanobrevibacter smithii [Nishii 2002, Lee 2008, Pei 2016, Fishovitz 2017, Spiridonova 2015, Kudzhaev 2018]
- forespore (isoform LonA, during development. Isoform LonB localizes to the forespore membrane early in development, followed by localization throughout the forespore later in development); Bacillus subtilis [Simmons 2008]
- membrane; Saccharomyces cerevisiae, Haloferax volcanii [Van Dyck 1994, Cerletti 2015]
- membrane (bound to); Haloferax volcanii [Cerletti 2014]
- membrane (has one transmembrane domains); Archaeoglobus fulgidus [Gimenez 2015]
- membrane (has two transmembrane domains); Thermococcus kodakarensis, Thermoplasma acidophilum, Thermococcus onnurineus [Gimenez 2015]
- membrane (membrane-bound); Thermococcus kodakarensis [Fukui 2002]
- membrane (native enzyme and recombinant enzyme in Escherichia coli); Thermoplasma acidophilum [Besche 2004b]
- mitochondrial matrix; Arabidopsis thaliana [Smakowska 2014]
- mitochondrion; Rattus norvegicus, Saccharomyces cerevisiae, Homo sapiens, Mus musculus, Drosophila melanogaster, Oryctolagus cuniculus, Thermomyces lanuginosus [Desautels 1982, Kutejova 1993, Suzuki 1995, Wang 1993, Wagner 1997, Lu 2003, Botos 2003, Van Dyck 1994, Teichmann 1996, Savel'ev 1998, Bota 2002, van Dijl 1998, Stahlberg 1999, Suzuki 1994, Liu 2004, Ondrovicova 2005, Ngo 2007, Lee 2008, Lu 2007, Lee 2006b, Granot 2007, Rotanova 2006, Tsilibaris 2006, Guillon 2009, Garcia-Nafria 2010]
- mitochondrion; further papers [Fishovitz 2011, Bender 2011, Matsushima 2010, Smith 2012, Quiros 2014, Goo 2014, Kereiche 2014, Gibellini 2014, Pinti 2016, Sepuri 2017, Fishovitz 2017, Cui 2017]
- mitochondrion (human Lon protease localizes to mitochondrial nucleoids); Homo sapiens [Kunova 2017]
- mitochondrion (in isolated nonsynaptic brain mitochondria Lon protease is highly susceptible to oxidative inactivation by peroxynitrite. This susceptibility is more pronounced with regard to ATP-stimulated activity, which is inhibited by 75% in the presence of a bolus addition of 1 mM ONOO, whereas basal unstimulated activity is inhibited by 45%. A decline in Lon protease activity precedes electron transport chain dysfunction and ATP-stimulated activity is approximately fivefold more sensitive than basal Lon protease activity. Supplementation of mitochondrial matrix extracts with reduced glutathione, following peroxynitrite exposure, results in partial restoration of basal and ATP-stimulated activity); Rattus norvegicus [Stanyer 2008]
- mitochondrion (lon1, lon3 and lon4); Arabidopsis thaliana [Ostersetzer 2007]
- mitochondrion (matrix); Homo sapiens, Rattus norvegicus [Ngo 2007]
- mitochondrion (mitochondrial ATP-dependent proteolytic activity is reduced by 35% in Deltapim1 cells. Oxidized proteins accumulate at elevated levels in mitochondria lacking pim1 activity); Saccharomyces cerevisiae [Bayot 2010]
- mitochondrion (mitochondrial Lon protease contains a mitochondrial targeting sequence); Homo sapiens [Kereiche 2016]
- mitochondrion (mitochondrial matrix); Escherichia coli, Saccharomyces cerevisiae [van Dyck 1998]
- mitochondrion (prepared from 4days old epicotyls of Zea mays L. seedlings); Zea mays [Mertova 2002]
- mitochondrion (yeast Lon protease localizes to mitochondrial nucleoids); Saccharomyces cerevisiae [Kunova 2017]
- nucleoid (isoform LonA, during normal growth); Bacillus subtilis [Simmons 2008]
- peroxisome; Arabidopsis thaliana, Thermomyces lanuginosus [Lingard 2009, Cui 2017]
- peroxisome (cells overexpressing lon contain large peroxisomes, but number of peroxisomes in these cells are less than that in wild-type cells); Homo sapiens [Omi 2008]
- peroxisome (lon2); Arabidopsis thaliana [Ostersetzer 2007]
- soluble; Escherichia coli, Saccharomyces cerevisiae [Larimore 1982, Stahlberg 1999]
- thylakoid membrane (lon4, is tightly attached to the stromal side of the thylakoid membranes); Arabidopsis thaliana [Ostersetzer 2007]

Source tissue:
- expression in human tissues; Homo sapiens [Wang 1993]
- steroidogenic cell; Homo sapiens [Granot 2007]
- two kinds of host cells are observed in the stem nodules of host legume Sesbania rostrata; Azorhizobium caulinodans [Nakajima 2012]
- adrenal gland; Bos taurus [Goldberg 1992]
- brain; Rattus norvegicus [Stanyer 2008]
- brain (hippocampus, human); Homo sapiens [Wang 1993]
- colon cancer cell; Mus musculus [Quiros 2014]
- colonic adenocarcinoma cell line; Homo sapiens [Lee 2008]
- colonic cancer cell; Homo sapiens [Quiros 2014]
- epicotyl; Zea mays [Mertova 2002]
- heart; Rattus norvegicus, Mus musculus, Oryctolagus cuniculus [Ngo 2007, Guillon 2009, Sepuri 2017]
- HEK-293 cell (wild-type and HtrA2 knock-down HEK293T cells); Homo sapiens [Goo 2014]
- HeLa cell; Homo sapiens [Lu 2007, Fishovitz 2011]
- kidney; Homo sapiens [Omi 2008]
- leaf; Arabidopsis thaliana [Smakowska 2014]
- liver; Rattus norvegicus, Homo sapiens [Desautels 1982, Kutejova 1993, Goldberg 1994, Goldberg 1992, Ngo 2007, Omi 2008]
- LS174T cell; Homo sapiens [Lu 2007]
- macrophage; Mus musculus [Sepuri 2017]
- MCF-7 cell; Homo sapiens [Gibellini 2014]
- MEF cell (HtrA2-/- mouse embryonic fibroblast cells); Mus musculus [Goo 2014]
- melanoma cell; Homo sapiens, Mus musculus [Quiros 2014]
- mycelium (growth temperature is 60°C, highest enzyme expression occurs at 35°C in the range of 35-60°C); Thermomyces lanuginosus [Cui 2017]
- pancreas; Homo sapiens [Omi 2008]
- RAW-264.7 cell; Mus musculus [Sepuri 2017]
- renal cortex; Oryctolagus cuniculus [Smith 2012]
- renal proximal tubule; Oryctolagus cuniculus [Smith 2012]
- rhabdomyosarcoma cell; Homo sapiens [Ngo 2009]
- seed; Arabidopsis thaliana [Smakowska 2014]
- skeletal muscle; Mus musculus [Ngo 2007]
- spore; Myxococcus xanthus [Tsilibaris 2006]
- spore (lonA is involved in the control of sporulation initiation, lonB is only present in the forespore); Bacillus subtilis [Tsilibaris 2006]

References:
[Larimore 1982] Larimore, F.S.; Waxman, L.; Goldberg, A.L. Studies of the ATP-dependent proteolytic enzyme, protease La, from Escherichia coli (1982), J. Biol. Chem., 257, 4187-4195.
[Desautels 1982] Desautels, M.; Goldberg, A.L. Demonstration of an ATP-dependent, vanadate-sensitive endoprotease in the matrix of rat liver mitochondria (1982), J. Biol. Chem., 257, 11673-11679.
[Kutejova 1993] Kutejova, E.; Durcova, G.; Surovkova, E.; Kuzela, S. Yeast mitochondrial ATP-dependent protease: purification and comparison with the homologous rat enzyme and the bacterial ATP-dependent protease La (1993), FEBS Lett., 329, 47-50.
[Suzuki 1995] Suzuki, C.K.; Kutejova, E.; Suda, K. Analysis and purification of ATP-dependent mitochondrial lon protease of Saccharomyces cerevisiae (1995), Methods Enzymol., 260, 486-494.
[Wang 1993] Wang, N.; Gottesman, S.; Willingham, M.C.; Gottesman, M.M.; Maurizi, M.R. A human mitochondrial ATP-dependent protease that is highly homologous to bacterial Lon protease (1993), Proc. Natl. Acad. Sci. USA, 90, 11247-11251.
[Goldberg 1994] Goldberg, A.L.; Moerschell, R.P.; Chung, C.H.; Maurizi, M.R. ATP-dependent protease La (lon) from Escherichia coli (1994), Methods Enzymol., 244, 350-375.
[Goldberg 1992] Goldberg, A.L. The mechanism and functions of ATP-dependent proteases in bacterial and animal cells (1992), Eur. J. Biochem., 203, 9-23.
[Wagner 1997] Wagner, I.; van Dyck, L.; Savel'ev, A.S.; Neupert, W.; Langer, T. Autocatalytic processing of the ATP-dependent PIM1 protease: crucial function of a pro-region for sorting to mitochondria (1997), EMBO J., 16, 7317-7325.
[Nishii 2002] Nishii, W.; Maruyama, T.; Matsuoka, R.; Muramatsu, T.; Takahashi, K. The unique sites in SulA protein preferentially cleaved by ATP-dependent Lon protease from Escherichia coli (2002), Eur. J. Biochem., 269, 451-457.
[Lu 2003] Lu, B.; Liu, T.; Crosby, J.A.; Thomas-Wohlever, J.; Lee, I.; Suzuki, C.K. The ATP-dependent Lon protease of Mus musculus is a DNA-binding protein that is functionally conserved between yeast and mammals (2003), Gene, 306, 45-55.
[van Dyck 1998] van Dyck, L.; Neupert, W.; Langer, T. The ATP-dependent PIM1 protease is required for the expression of intron-containing genes in mitochondria (1998), Genes Dev., 12, 1515-1524.
[Fukui 2002] Fukui, T.; Eguchi, T.; Atomi, H.; Imanaka, T. A membrane-bound archaeal Lon protease displays ATP-independent proteolytic activity towards unfolded proteins and ATP-dependent activity for folded proteins (2002), J. Bacteriol., 184, 3689-3698.
[Botos 2003] Botos, I.; Melnikov, E.E.; Cherry, S.; Tropea, J.E.; Khalatova, A.G.; Rasulova, F.; Dauter, Z.; Maurizi, M.R.; Rotanova, T.V.; Wlodawer, A.; Gustchina, A. The catalytic domain of E.coli Lon protease has a unique fold and a Ser-Lys dyad in the active site (2003), J. Biol. Chem., 279, 8140-8148.
[Van Dyck 1994] Van Dyck, L.; Pearce, D.A.; Sherman, F. PIM1 encodes a mitochondrial ATP-dependent protease that is required for mitochondrial function in the yeast Saccharomyces cerevisiae (1994), J. Biol. Chem., 269, 238-242.
[Teichmann 1996] Teichmann, U.; van Dyck, L.; Guiard, B.; Fischer, H.; Glockshuber, R.; Neupert, W.; Langer, T. Substitution of PIM1 protease in mitochondria by Escherichia coli Lon protease (1996), J. Biol. Chem., 271, 10137-10142.
[Savel'ev 1998] Savel'ev, A.S.; Novikova, L.A.; Kovaleva, I.E.; Luzikov, V.N.; Neupert, W.; Langer, T. ATP-dependent proteolysis in mitochondria. m-AAA protease and PIM1 protease exert overlapping substrate specificities and cooperate with the mtHsp70 system (1998), J. Biol. Chem., 273, 20596-20602.
[Bota 2002] Bota, D.A.; Davies, K.J. Lon protease preferentially degrades oxidized mitochondrial aconitase by an ATP-stimulated mechanism (2002), Nat. Cell Biol., 4, 674-680.
[van Dijl 1998] van Dijl, J.M.; Kutejova, E.; Suda, K.; Perecko, D.; Schatz, G.; Suzuki, C.K. The ATPase and protease domains of yeast mitochondrial Lon: roles in proteolysis and respiration-dependent growth (1998), Proc. Natl. Acad. Sci. USA, 95, 10584-10589.
[Stahlberg 1999] Stahlberg, H.; Kutejova, E.; Suda, K.; Wolpensinger, B.; Lustig, A.; Schatz, G.; Engel, A.; Suzuki, C.K. Mitochondrial Lon of Saccharomyces cerevisiae is a ring-shaped protease with seven flexible subunits (1999), Proc. Natl. Acad. Sci. USA, 96, 6787-6790.
[Suzuki 1994] Suzuki, C.K.; Suda, K.; Wang, N.; Schatz, G. Requirement for the yeast gene LON in intramitochondrial proteolysis and maintenance of respiration (1994), Science, 264, 273-276.
[Liu 2004] Liu, T.; Lu, B.; Lee, I.; Ondrovicova, G.; Kutejova, E.; Suzuki, C.K. DNA and RNA binding by the mitochondrial Lon protease is regulated by nucleotide and protein substrates (2004), J. Biol. Chem., 279, 13902-13910.
[Besche 2004b] Besche, H.; Tamura, N.; Tamura, T.; Zwickl, P. Mutational analysis of conserved AAA+ residues in the archaeal Lon protease from Thermoplasma acidophilum (2004), FEBS Lett., 574, 161-166.
[Ondrovicova 2005] Ondrovicova, G.; Liu, T.; Singh, K.; Tian, B.; Li, H.; Gakh, O.; Perecko, D.; Janata, J.; Granot, Z.; Orly, J.; Kutejova, E.; Suzuki, C.K. Cleavage site selection within a folded substrate by the ATP-dependent Lon protease (2005), J. Biol. Chem., 280, 25103-25110.
[Ngo 2007] Ngo, J.K.; Davies, K.J. Importance of the lon protease in mitochondrial maintenance and the significance of declining lon in aging (2007), Ann. N. Y. Acad. Sci., 1119, 78-87.
[Lee 2008] Lee, I.; Suzuki, C.K. Functional mechanics of the ATP-dependent Lon protease- lessons from endogenous protein and synthetic peptide substrates (2008), Biochim. Biophys. Acta, 1784, 727-735.
[Kuroda 2006] Kuroda, A. A polyphosphate-lon protease complex in the adaptation of Escherichia coli to amino acid starvation (2006), Biosci. Biotechnol. Biochem., 70, 325-331.
[Omi 2008] Omi, S.; Nakata, R.; Okamura-Ikeda, K.; Konishi, H.; Taniguchi, H. Contribution of peroxisome-specific isoform of Lon protease in sorting PTS1 proteins to peroxisomes (2008), J. Biochem., 143, 649-660.
[Lu 2007] Lu, B.; Yadav, S.; Shah, P.G.; Liu, T.; Tian, B.; Pukszta, S.; Villaluna, N.; Kutejova, E.; Newlon, C.S.; Santos, J.H.; Suzuki, C.K. Roles for the human ATP-dependent Lon protease in mitochondrial DNA maintenance (2007), J. Biol. Chem., 282, 17363-17374.
[Lee 2006b] Lee, I.; Berdis, A.J.; Suzuki, C.K. Recent developments in the mechanistic enzymology of the ATP-dependent Lon protease from Escherichia coli: highlights from kinetic studies (2006), Mol. Biosyst., 2, 477-483.
[Granot 2007] Granot, Z.; Kobiler, O.; Melamed-Book, N.; Eimerl, S.; Bahat, A.; Lu, B.; Braun, S.; Maurizi, M.R.; Suzuki, C.K.; Oppenheim, A.B.; Orly, J. Turnover of mitochondrial steroidogenic acute regulatory (StAR) protein by Lon protease: the unexpected effect of proteasome inhibitors (2007), Mol. Endocrinol., 21, 2164-2177.
[Ostersetzer 2007] Ostersetzer, O.; Kato, Y.; Adam, Z.; Sakamoto, W. Multiple intracellular locations of Lon protease in Arabidopsis: evidence for the localization of AtLon4 to chloroplasts (2007), Plant Cell Physiol., 48, 881-885.
[Rotanova 2006] Rotanova, T.V.; Botos, I.; Melnikov, E.E.; Rasulova, F.; Gustchina, A.; Maurizi, M.R.; Wlodawer, A. Slicing a protease: structural features of the ATP-dependent Lon proteases gleaned from investigations of isolated domains (2006), Protein Sci., 15, 1815-1828.
[Tsilibaris 2006] Tsilibaris, V.; Maenhaut-Michel, G.; Van Melderen, L. Biological roles of the Lon ATP-dependent protease (2006), Res. Microbiol., 157, 701-713.
[Mertova 2002] Mertova, J.; Almasiova, M.; Perecko, D.; Bilka, F.; Benesova, M.; Bezakova, L.; Psenak, M.; Kutejova, E. ATP-dependent Lon protease from maize mitochondria - comparison with the other Lon proteases (2002), Biologia, 57, 739-745.
[Guillon 2009] Guillon, B.; Bulteau, A.L.; Wattenhofer-Donze, M.; Schmucker, S.; Friguet, B.; Puccio, H.; Drapier, J.C.; Bouton, C. Frataxin deficiency causes upregulation of mitochondrial Lon and ClpP proteases and severe loss of mitochondrial Fe-S proteins (2009), FEBS J., 276, 1036-1047.
[Simmons 2008] Simmons, L.A.; Grossman, A.D.; Walker, G.C. Clp and Lon proteases occupy distinct subcellular positions in Bacillus subtilis (2008), J. Bacteriol., 190, 6758-6768.
[Stanyer 2008] Stanyer, L.; Jorgensen, W.; Hori, O.; Clark, J.B.; Heales, S.J. Inactivation of brain mitochondrial Lon protease by peroxynitrite precedes electron transport chain dysfunction (2008), Neurochem. Int., 53, 95-101.
[Duval 2009] Duval, V.; Nicoloff, H.; Levy, S.B. Combined inactivation of lon and ycgE decreases multidrug susceptibility by reducing the amount of OmpF porin in Escherichia coli (2009), Antimicrob. Agents Chemother., 53, 4944-4948.
[Ngo 2009] Ngo, J.K.; Davies, K.J. Mitochondrial Lon protease is a human stress protein (2009), Free Radic. Biol. Med., 46, 1042-1048.
[Bayot 2010] Bayot, A.; Gareil, M.; Rogowska-Wrzesinska, A.; Roepstorff, P.; Friguet, B.; Bulteau, A.L. Identification of novel oxidized protein substrates and physiological partners of the mitochondrial ATP-dependent Lon-like protease Pim1 (2010), J. Biol. Chem., 285, 11445-11457.
[Lingard 2009] Lingard, M.J.; Bartel, B. Arabidopsis LON2 is necessary for peroxisomal function and sustained matrix protein import (2009), Plant Physiol., 151, 1354-1365.
[Garcia-Nafria 2010] Garcia-Nafria, J.; Ondrovicova, G.; Blagova, E.; Levdikov, V.M.; Bauer, J.A.; Suzuki, C.K.; Kutejova, E.; Wilkinson, A.J.; Wilson, K.S. Structure of the catalytic domain of the human mitochondrial Lon protease: proposed relation of oligomer formation and activity (2010), Protein Sci., 19, 987-999.
[Fishovitz 2011] Fishovitz, J.; Li, M.; Frase, H.; Hudak, J.; Craig, S.; Ko, K.; Berdis, A.J.; Suzuki, C.K.; Lee, I. Active-site-directed chemical tools for profiling mitochondrial Lon protease (2011), ACS Chem. Biol., 6, 781-788.
[Bender 2011] Bender, T.; Lewrenz, I.; Franken, S.; Baitzel, C.; Voos, W. Mitochondrial enzymes are protected from stress-induced aggregation by mitochondrial chaperones and the Pim1/LON protease (2011), Mol. Biol. Cell, 22, 541-554.
[Matsushima 2010] Matsushima, Y.; Goto, Y.; Kaguni, L.S. Mitochondrial Lon protease regulates mitochondrial DNA copy number and transcription by selective degradation of mitochondrial transcription factor A (TFAM) (2010), Proc. Natl. Acad. Sci. USA, 107, 18410-18415.
[Cerletti 2014] Cerletti, M.; Martinez, M.J.; Gimenez, M.I.; Sastre, D.E.; Paggi, R.A.; De Castro, R.E. The LonB protease controls membrane lipids composition and is essential for viability in the extremophilic haloarchaeon Haloferax volcanii (2014), Environ. Microbiol., 16, 1779-1792.
[Nakajima 2012] Nakajima, A.; Aono, T.; Tsukada, S.; Siarot, L.; Ogawa, T.; Oyaizu, H. Lon protease of Azorhizobium caulinodans ORS571 is required for suppression of reb gene expression (2012), Appl. Environ. Microbiol., 78, 6251-6261.
[Smith 2012] Smith, M.; Schnellmann, R. Mitochondrial calpain 10 is degraded by Lon protease after oxidant injury (2012), Arch. Biochem. Biophys., 517, 144-152.
[Quiros 2014] Quiros, P.M.; Espanol, Y.; Acin-Perez, R.; Rodriguez, F.; Barcena, C.; Watanabe, K.; Calvo, E.; Loureiro, M.; Fernandez-Garcia, M.S.; Fueyo, A.; Vazquez, J.; Enriquez, J.A.; Lopez-Otin, C. ATP-dependent Lon protease controls tumor bioenergetics by reprogramming mitochondrial activity (2014), Cell Rep., 8, 542-556.
[Goo 2014] Goo, H.G.; Rhim, H.; Kang, S. HtrA2/Omi influences the stability of LON protease 1 and prohibitin, proteins involved in mitochondrial homeostasis (2014), Exp. Cell Res., 328, 456-465.
[Kereiche 2014] Kereiche, S.; Kovacik, L.; Pevala, V.; Ambro, L.; Bellova, J.; Kutejova, E.; Raska, I. Three-dimensional reconstruction of the S885A mutant of human mitochondrial Lon protease (2014), Folia Biol. (Praha), 60 Suppl 1, 62-65.
[Cerletti 2015] Cerletti, M.; Paggi, R.A.; Guevara, C.R.; Poetsch, A.; De Castro, R.E. Global role of the membrane protease LonB in Archaea: Potential protease targets revealed by quantitative proteome analysis of a lonB mutant in Haloferax volcanii (2015), J. Proteomics, 121, 1-14.
[Gibellini 2014] Gibellini, L.; Pinti, M.; Beretti, F.; Pierri, C.L.; Onofrio, A.; Riccio, M.; Carnevale, G.; De Biasi, S.; Nasi, M.; Torelli, F.; Boraldi, F.; De Pol, A.; Cossarizza, A. Sirtuin 3 interacts with Lon protease and regulates its acetylation status (2014), Mitochondrion, 18, 76-81.
[Smakowska 2014] Smakowska, E.; Czarna, M.; Janska, H. Mitochondrial ATP-dependent proteases in protection against accumulation of carbonylated proteins (2014), Mitochondrion, 19, 245-251.
[Wohlever 2014] Wohlever, M.L.; Baker, T.A.; Sauer, R.T. Roles of the N domain of the AAA+ Lon protease in substrate recognition, allosteric regulation and chaperone activity (2014), Mol. Microbiol., 91, 66-78.
[Pei 2016] Pei, J.; Yan, J.; Jiang, Y. Characterization of the ATP-dependent Lon-like protease in Methanobrevibacter smithii (2016), Archaea, 2016, 5759765 .
[Pinti 2016] Pinti, M.; Gibellini, L.; Nasi, M.; De Biasi, S.; Bortolotti, C.A.; Iannone, A.; Cossarizza, A. Emerging role of Lon protease as a master regulator of mitochondrial functions (2016), Biochim. Biophys. Acta, 1857, 1300-1306 .
[Sepuri 2017] Sepuri, N.B.V.; Angireddy, R.; Srinivasan, S.; Guha, M.; Spear, J.; Lu, B.; Anandatheerthavarada, H.K.; Suzuki, C.K.; Avadhani, N.G. Mitochondrial LON protease-dependent degradation of cytochrome c oxidase subunits under hypoxia and myocardial ischemia (2017), Biochim. Biophys. Acta, 1858, 519-528 .
[Gimenez 2015] Gimenez, M.; Cerletti, M.; De Castro, R. Archaeal membrane-associated proteases Insights on Haloferax volcanii and other haloarchaea (2015), Front. Microbiol., 6, 39 .
[Fishovitz 2017] Fishovitz, J.; Sha, Z.; Chilakala, S.; Cheng, I.; Xu, Y.; Lee, I. Utilization of mechanistic enzymology to evaluate the significance of ADP binding to human Lon protease (2017), Front. Mol. Biosci., 4, 47 .
[Cui 2017] Cui, X.; Wei, Y.; Xie, X.L.; Chen, L.N.; Zhang, S.H. Mitochondrial and peroxisomal Lon proteases play opposing roles in reproduction and growth but co-function in the normal development, stress resistance and longevity of Thermomyces lanuginosus (2017), Fungal Genet. Biol., 103, 42-54 .
[Lee 2018] Lee, J.H.; Ancona, V.; Zhao, Y. Lon protease modulates virulence traits in Erwinia amylovora by direct monitoring of major regulators and indirectly through the Rcs and Gac-Csr regulatory systems (2018), Mol. Plant Pathol., 19, 827-840 .
[Brown 2018] Brown, B.L.; Vieux, E.F.; Kalastavadi, T.; Kim, S.; Chen, J.Z.; Baker, T.A. N domain of the Lon AAA+ protease controls assembly and substrate choice (2018), Protein Sci., 28, 1239-1251 .
[Spiridonova 2015] Spiridonova, V.; Kudzhaev, A.; Melnichuk, A.; Gainutdinov, A.; Andrianova, A.; Rotanova, T. Interaction of DNA aptamers with the ATP-dependent Lon protease from Escherichia coli (2015), Russ. J. Bioorg. Chem., 41, 626-630 .
[Kudzhaev 2018] Kudzhaev, A.; Dubovtseva, E.; Serova, O.; Andrianova, A.; Rotanova, T. Effect of the deletion of the (173-280) fragment of the inserted alpha-helical domain on the functional properties of ATP-dependent Lon protease from E. coli (2018), Russ. J. Bioorg. Chem., 44, 518-527 .
[Kereiche 2016] Kereiche, S.; Kovacik, L.; Bednar, J.; Pevala, V.; Kunova, N.; Ondrovicova, G.; Bauer, J.; Ambro, L.; Bellova, J.; Kutejova, E.; Raska, I. The N-terminal domain plays a crucial role in the structure of a full-length human mitochondrial Lon protease (2016), Sci. Rep., 6, 33631 .
[Kunova 2017] Kunova, N.; Ondrovicova, G.; Bauer, J.A.; Bellova, J.; Ambro, L.; Martinakova, L.; Kotrasova, V.; Kutejova, E.; Pevala, V. The role of Lon-mediated proteolysis in the dynamics of mitochondrial nucleic acid-protein complexes (2017), Sci. Rep., 7, 631 .
[Lin 2016] Lin, C.C.; Su, S.C.; Su, M.Y.; Liang, P.H.; Feng, C.C.; Wu, S.H.; Chang, C.I. Structural insights into the allosteric operation of the Lon AAA+ protease (2016), Structure, 24, 667-675 .